Relations of Homo sapiens IKBIP in Comparative Toxicogenomics Database, through Pathway Commons
Gene-to-gene relations here were derived automatically, often by joining two papers through a shared chemical. They need not mean that one gene acts on the other.

IKBIP has its expression controlled by NOG [PMID 27188386]; TGFB1 [PMID 30165855]; TP53 [PMID 11559530, 11591730, 15389287, 17982676, 31826938].
IKBIP is affected by 17beta-estradiol [PMID 23019147, 30165855]; 5-fluorouracil [PMID 17982676]; Cuprizon [PMID 34122009]; N(alpha)-methyl-L-tryptophan [PMID 31054353]; aflatoxin B1 [PMID 20106945, 21632981]; antimycin A [PMID 33512557]; aristolochic acid A [PMID 33212167]; atrazine [PMID 22378314]; avobenzone [PMID 31016361]; benzo[a]pyrene [PMID 15034205, 19770486, 20106945, 21632981, 22316170, 26238291 and 1 more]; benzo[a]pyrene diol epoxide I [PMID 19150397]; bis(2-ethylhexyl) phthalate [PMID 31163220]; bisphenol A [PMID 29275510, 34186270, 34947998]; bisphenol F [PMID 34186270]; butan-1-ol [PMID 29432896]; cadmium atom [PMID 35301059]; copper(II) sulfate [PMID 19549813]; cyclosporin A [PMID 19770486, 20106945, 25562108]; deguelin [PMID 33512557]; diazinon [PMID 22964155]; dicrotophos [PMID 28302478]; dorsomorphin [PMID 27188386]; entinostat [PMID 27188386]; ethyl methanesulfonate [PMID 23649840]; formaldehyde [PMID 23649840].
IKBIP is affected by fragrance [PMID 24768652]; haloperidol [PMID 34122009]; hydrogen peroxide [PMID 18951874]; iron dichloride [PMID 35984750]; ivermectin [PMID 32959892]; methyl methanesulfonate [PMID 23649840]; methylparaben [PMID 31745603]; nickel atom [PMID 25583101]; paracetamol [PMID 22230336]; perfluorooctane-1-sulfonic acid [PMID 27153767]; perfluorooctanoic acid [PMID 26879310]; phenylmercury acetate [PMID 26272509, 27188386]; picoxystrobin [PMID 33512557]; pyrimidifen [PMID 33512557]; quercetin [PMID 21632981]; rotenone [PMID 33512557]; sunitinib [PMID 31533062]; tebufenpyrad [PMID 33512557]; temozolomide [PMID 31758290]; theophylline [PMID 18951874]; urethane [PMID 28818685]; valproic acid [PMID 19136453, 21427059, 23179753, 25192806, 27188386]; vorinostat [PMID 27188386].